CIT2 (SGD:S000000598)
GO-CAM causal activity model. Organism: Saccharomyces cerevisiae S288C.

Annotated activities:
- CIT2 has citrate synthase activity [direct assay: PMID 2181273]
- CIT2 acts in citrate metabolic process [genetic interaction: PMID 12913175]
Other statements:
- CIT2 (located in cytoplasm) [direct assay: PMID 25982115]
- CIT2 (located in mitochondrion) [high throughput direct assay: PMID 16823961]
- CIT2 (located in peroxisome) [direct assay: PMID 16877773]